One subsystem of Scott2024 - Genome-scale metabolic model of Clostridium luticellarii (BioModels MODEL2411260001), a genome-scale metabolic model of Clostridium luticellarii: 11 reactions and 9 genes.
The model assigns no subsystems; reactions are grouped by the KEGG pathway of their KEGG reaction, so a group may be only a fragment of its pathway.

1. Acetolactate synthase, EC 2.2.1.6
   H+ + 2 Pyruvate → (S)-2-Acetolactate + CO2  (cytosol)
   Genes: CLJU_RS11515 [PRR82764.1]

2. Acetolactate decarboxylase, EC 4.1.1.5
   (S)-2-Acetolactate + H+ → R Acetoin + CO2  (cytosol)
   Genes: CLJU_RS04120 [PRR86645.1]

3. Phosphate butyryltransferase, EC 2.3.1.19
   Butanoyl-CoA + Phosphate → Butanoyl phosphate + CoA  (cytosol) Closed in the default model.

4. Pyruvate formate lyase, EC 2.3.1.54
   CoA + Pyruvate → Acetyl-CoA + Formate  (cytosol)
   Genes: CLJU_RS05805 [PRR85260.1] and CLJU_RS05810 [PRR85259.1]

5. Acetyl-CoA C-acetyltransferase, EC 2.3.1.9
   2 Acetyl-CoA ⇌ Acetoacetyl-CoA + CoA  (cytosol)

6. 3-hydroxyacyl-CoA dehydrogenase (acetoacetyl-CoA), EC 1.1.1.35
   Acetoacetyl-CoA + H+ + NADH ⇌ (S)-3-Hydroxybutanoyl-CoA + NAD+  (cytosol)

7. 3-hydroxyacyl-CoA dehydratase (3-hydroxybutanoyl-CoA), EC 4.2.1.150, 4.2.1.17, 4.2.1.55
   (S)-3-Hydroxybutanoyl-CoA ⇌ Crotonoyl-CoA + H2O  (cytosol)

8. Succinate-semialdehyde dehydrogenase (NAD), EC 1.2.1.16, 1.2.1.24
   H2O + NAD+ + Succinic semialdehyde → 2 H+ + NADH + Succinate  (cytosol)
   Genes: PRR85740.1

9. Alcohol dehydrogenase (butanol), EC 1.1.1.-
   Butanol + NAD+ → Butanal + H+ + NADH  (cytosol)
   Genes: PRR82776.1 Closed in the default model.

10. Butyryl-coA reductase (NADH), EC 1.2.1.87, 1.2.1.57, 1.2.1.10
   Butanoyl-CoA + H+ + NADH → Butanal + CoA + NAD+  (cytosol)
   Genes: PRR86804.1 and PRR85253.1 and PRR85254.1 Closed in the default model.

11. Alcohol dehydrogenase (butanol) NADP depnedent, EC 1.1.1.21, 1.1.1.2, 1.1.1.-, 1.1.1.188, 1.1.1.1
   Butanol + NADP+ → Butanal + H+ + NADPH  (cytosol)
   Genes: PRR82776.1

Subsystem: Butanoate metabolism